Ortholog: NADH:quinone reductase (non-electrogenic)
KEGG ortholog K03885
Symbol: ndh
EC: 1.6.5.9

Pathways
  Oxidative phosphorylation (map00190)
  Metabolic pathways (map01100)

Functional classification
  Enzymes > 1. Oxidoreductases > 1.6  Acting on NADH or NADPH > 1.6.5  With a quinone or similar compound as acceptor > 1.6.5.9  NADH:quinone reductase (non-electrogenic)

Genes in model organisms
  Saccharomyces cerevisiae (budding yeast): NDE2, NDI1, NDE1
  Arabidopsis thaliana (thale cress): NDA1, NDB4, NDA2, NDB2, NDB3, NDB1
  Escherichia coli K-12 MG1655: ndh
  Bacillus subtilis subsp. subtilis 168: ndh, yumB, yutJ
  Schizosaccharomyces pombe (fission yeast): ndi1, nde1
  Oryza sativa japonica (Japanese rice): 4327426, 4338442, 4341876, 4343616, 9266372
  Mycobacterium tuberculosis H37Rv: ndhA, Rv1812c, ndh
  Pseudomonas aeruginosa PAO1: PA2691, ndh
  Synechocystis sp. PCC 6803: ndh

Cross-references
  COG: COG1252

References
  de Vries S and Grivell LA. Purification and characterization of a rotenone-insensitive NADH:Q6 oxidoreductase from mitochondria of Saccharomyces cerevisiae. Eur J Biochem 176:377-84 (1988) PMID:3138118
  Kerscher SJ et al. A single external enzyme confers alternative NADH:ubiquinone oxidoreductase activity in Yarrowia lipolytica. J Cell Sci 112 ( Pt 14):2347-54 (1999) doi:10.1242/jcs.112.14.2347
  Young IG et al. Nucleotide sequence coding for the respiratory NADH dehydrogenase of Escherichia coli. UUG initiation codon. Eur J Biochem 116:165-70 (1981) PMID:6265208
  Howitt CA et al. Type 2 NADH dehydrogenases in the cyanobacterium Synechocystis sp. strain PCC 6803 are involved in regulation rather than respiration. J Bacteriol 181:3994-4003 (1999) doi:10.1128/JB.181.13.3994-4003.1999
